Type: protein
Organism: Homo sapiens

Curated causal relations that act on it:
- FYN (Tyrosine-protein kinase Fyn) up-regulates [this protein] by phosphorylation at Tyr64 (ASLVSQDyVNGTDQE).
  Evidence (PMID 16899217; Homo sapiens, leukemia cell, JURKAT cell): To unravel the cellular functions of magicin, we used a yeast two-hybrid system and identified fyn tyrosine kinase as a specific binding partner for magicin. Fyn phosphorylates magicin in vitro.
- LCK (Tyrosine-protein kinase Lck) up-regulates [this protein] by phosphorylation at Tyr64 (ASLVSQDyVNGTDQE).
  Evidence (PMID 16899217; Homo sapiens): Y64 of magicin is phosphorylated by lck creating a sh2-grb2 binding motif

Regulated entity: MED28
Identifier: Q9H204
Protein name: Mediator of RNA polymerase II transcription subunit 28